MNXR203497: reaction in the MetaNetX namespace

Reaction: acetyl-CoA + L-Glutaminyl-tRNA(Gln) = N-acetyl-L-glutaminyl-tRNA(Gln) + CoA
Not balanced or not checked.

The same reaction in each source database:
- Rhea 82071: L-glutaminyl-tRNA(Gln) + acetyl-CoA = N-acetyl-L-glutaminyl-tRNA(Gln) + CoA + H(+)
